(R)-lactate fermentation to propanoate II (acrylate pathway)

Organisms with evidence: Anaerotignum propionicum, Megasphaera elsdenii
Source: MetaCyc
The source copy stores no step order; order and directions below are inferred from shared metabolites.

Reaction steps:
1. (R)-lactoyl-CoA => H2O + acryloyl-CoA (EC 4.2.1.54; LACTOYL-COA-DEHYDRATASE-RXN)
   enzyme: lactoyl-CoA dehydratase [Clostridium propionicum], encoded by lcdA (G3KIM4) + lcdB (G3KIM3); cofactors: an iron-sulfur cluster, FMN, riboflavin, Mg2+; activated by ATP; inhibited by arsenate, azide, 2,4-dinitrophenol, hydroxylamine
   follows step 3
2. acryloyl-CoA + NADH + H+ => propanoyl-CoA + NAD+ (EC 1.3.1.95; RXN-8568)
   enzyme: acryloyl-CoA reductase [Clostridium propionicum], encoded by acrB (G3KIM7) + acrA (G3KIM6) + acrC (G3KIM8); cofactors: FMN, FAD
3. propanoyl-CoA + (R)-lactate <=> propanoate + (R)-lactoyl-CoA (EC 2.8.3.1; LACCOA-RXN)
   enzyme: lactate CoA-transferase [Clostridium propionicum], encoded by pct (Q9L3F7)
   enzyme: (R)-lactate-CoA transferase [Megasphaera elsdenii], encoded by pct (G0VND6)
4. acetate + propanoyl-CoA <=> acetyl-CoA + propanoate (EC 2.8.3.1; PROPIONATE-COA-TRANSFERASE-RXN)
   enzyme: propionate CoA-transferase [Clostridium propionicum], encoded by pct (Q9L3F7)
   enzyme: propanoate-CoA transferase [Megasphaera elsdenii], encoded by pct (G0VND6)
   follows step 2

Genes (6): lcdA, lcdB, acrB, acrA, acrC, pct

Identifier: PWY-5494
Synonyms: propionate fermentation, nonrandomizing pathway; acrylate pathway; propionate fermentation
Pathway class: Pyruvate Fermentation to Propanoate
Part of: superpathway of L-alanine fermentation (Stickland reaction); L-alanine degradation VI (reductive Stickland reaction)
Expected taxonomic range: Bacteria
Key reactions: D-Lactoyl-CoA dehydratase
